Aminomethyltransferase, mitochondrial (AMT, UniProt P48728)

Organism: Homo sapiens
EC: 2.1.2.10

Function
The glycine cleavage system catalyzes the degradation of glycine.

Reactions catalysed
8-[(Aminomethyl)sulfanyl]-6-sulfanyloctanoic acid + Tetrahydrofolic acid => Dihydrolipoamide + 5,10-Methylene-THF + Ammonia
Tetrahydrofolic acid + 8-[(Aminomethyl)sulfanyl]-6-sulfanyloctanoic acid => Dihydrolipoate + Ammonia + 5,10-Methylene-THF
H-protein, aminomethylated + Tetrahydrofolate => 5,10-Methenyltetrahydrofolic acid + H-protein, reduced + Ammonium